Caption: Glycolytic pathway and principal branches. GLUT, glucose transporter; HK, hexokinase; PFK-1, phosphofructokinase-1; G6P, glucose-6-phosphate; F1,6BP, fructose 1,6 bisphosphate; DHAP, dihydroxyacetone phosphate; G3P, glyceraldehyde-3-phosphate; 3PG, 3-phosphoglycerate; PEP, phosphoenolpyruvate; pyr, pyruvate; PYK, pyruvate kinase; L-lac, L-lactate; acetal, acetaldehyde; AT, alanine transaminase. S. cerevisiae lacks the LDH gene.
Paper: Metabolic Control Analysis: A Tool for Designing Strategies to Manipulate Metabolic Pathways. Rafael Moreno-Sánchez, et al. J Biomed Biotechnol. 2008;2008:597913. PMC2447884, F1
Pathway figure: Glycolytic pathway and principal branches
